IL-6 classical and trans-signaling pathway
IL-6/IL-6R as a potential key signaling pathway in prostate cancer development. Andreia Azevedo, et al. World J Clin Oncol. 2011 Dec 10;2(12):384-396. PMC3235657, F1

Schematic of IL-6 classical and trans-signaling pathway. IL-6: Interleukin 6; JAK: Janus kinase; MAPK: Mitogen-activated protein kinase; PI3K; Phosphatidylinositol 3-kinase; RANKL: Receptor activator of nuclear factor κB ligand; sIL-6R: Soluble IL-6 receptor; STAT3: Signal transducer and activator of transcription 3.
